Target: TRIM42
Organism: Homo sapiens
Identifier: Q8IWZ5
Protein name: Tripartite motif-containing protein 42

Regulation collected from pathway and interaction resources:
- BIRC6+RPS27A complex activates TRIM42 [SIGNOR; PMID 34199813]
- BIRC6+UBA52 complex activates TRIM42 [SIGNOR; PMID 34199813]
- BIRC6+UBB complex activates TRIM42 [SIGNOR; PMID 34199813]
- BIRC6+UBC complex activates TRIM42 [SIGNOR; PMID 34199813]
- RPS27A+UBE2A complex activates TRIM42 [SIGNOR; PMID 34199813]
- RPS27A+UBE2B complex activates TRIM42 [SIGNOR; PMID 34199813]
- RPS27A+UBE2C complex activates TRIM42 [SIGNOR; PMID 34199813]
- RPS27A+UBE2D1 complex activates TRIM42 [SIGNOR; PMID 34199813]
- RPS27A+UBE2D2 complex activates TRIM42 [SIGNOR; PMID 34199813]
- RPS27A+UBE2D3 complex activates TRIM42 [SIGNOR; PMID 34199813]
- RPS27A+UBE2D4 complex activates TRIM42 [SIGNOR; PMID 34199813]
- RPS27A+UBE2E1 complex activates TRIM42 [SIGNOR; PMID 34199813]
- RPS27A+UBE2E2 complex activates TRIM42 [SIGNOR; PMID 34199813]
- RPS27A+UBE2E3 complex activates TRIM42 [SIGNOR; PMID 34199813]
- RPS27A+UBE2G1 complex activates TRIM42 [SIGNOR; PMID 34199813]
- RPS27A+UBE2G2 complex activates TRIM42 [SIGNOR; PMID 34199813]
- RPS27A+UBE2H complex activates TRIM42 [SIGNOR; PMID 34199813]
- RPS27A+UBE2I complex activates TRIM42 [SIGNOR; PMID 34199813]
- RPS27A+UBE2J1 complex activates TRIM42 [SIGNOR; PMID 34199813]
- RPS27A+UBE2J2 complex activates TRIM42 [SIGNOR; PMID 34199813]
- RPS27A+UBE2K complex activates TRIM42 [SIGNOR; PMID 34199813]
- RPS27A+UBE2L3 complex activates TRIM42 [SIGNOR; PMID 34199813]
- RPS27A+UBE2L5 complex activates TRIM42 [SIGNOR; PMID 34199813]
- RPS27A+UBE2L6 complex activates TRIM42 [SIGNOR; PMID 34199813]
- RPS27A+UBE2M complex activates TRIM42 [SIGNOR; PMID 34199813]
- RPS27A+UBE2N complex activates TRIM42 [SIGNOR; PMID 34199813]
- RPS27A+UBE2NL complex activates TRIM42 [SIGNOR; PMID 34199813]
- RPS27A+UBE2Q1 complex activates TRIM42 [SIGNOR; PMID 34199813]
- RPS27A+UBE2Q2 complex activates TRIM42 [SIGNOR; PMID 34199813]
- RPS27A+UBE2R2 complex activates TRIM42 [SIGNOR; PMID 34199813]
- RPS27A+UBE2S complex activates TRIM42 [SIGNOR; PMID 34199813]
- RPS27A+UBE2T complex activates TRIM42 [SIGNOR; PMID 34199813]
- RPS27A+UBE2U complex activates TRIM42 [SIGNOR; PMID 34199813]
- RPS27A+UBE2V1 complex activates TRIM42 [SIGNOR; PMID 34199813]
- RPS27A+UBE2V2 complex activates TRIM42 [SIGNOR; PMID 34199813]
- RPS27A+UBE2W complex activates TRIM42 [SIGNOR; PMID 34199813]
- RPS27A+UBE2Z complex activates TRIM42 [SIGNOR; PMID 34199813]
- UBA52+UBE2A complex activates TRIM42 [SIGNOR; PMID 34199813]
- UBA52+UBE2B complex activates TRIM42 [SIGNOR; PMID 34199813]
- UBA52+UBE2C complex activates TRIM42 [SIGNOR; PMID 34199813]
- UBA52+UBE2D1 complex activates TRIM42 [SIGNOR; PMID 34199813]
- UBA52+UBE2D2 complex activates TRIM42 [SIGNOR; PMID 34199813]
- UBA52+UBE2D3 complex activates TRIM42 [SIGNOR; PMID 34199813]
- UBA52+UBE2D4 complex activates TRIM42 [SIGNOR; PMID 34199813]
- UBA52+UBE2E1 complex activates TRIM42 [SIGNOR; PMID 34199813]
- UBA52+UBE2E2 complex activates TRIM42 [SIGNOR; PMID 34199813]
- UBA52+UBE2E3 complex activates TRIM42 [SIGNOR; PMID 34199813]
- UBA52+UBE2G1 complex activates TRIM42 [SIGNOR; PMID 34199813]
- UBA52+UBE2G2 complex activates TRIM42 [SIGNOR; PMID 34199813]
- UBA52+UBE2H complex activates TRIM42 [SIGNOR; PMID 34199813]
- UBA52+UBE2I complex activates TRIM42 [SIGNOR; PMID 34199813]
- UBA52+UBE2J1 complex activates TRIM42 [SIGNOR; PMID 34199813]
- UBA52+UBE2J2 complex activates TRIM42 [SIGNOR; PMID 34199813]
- UBA52+UBE2K complex activates TRIM42 [SIGNOR; PMID 34199813]
- UBA52+UBE2L3 complex activates TRIM42 [SIGNOR; PMID 34199813]
- UBA52+UBE2L5 complex activates TRIM42 [SIGNOR; PMID 34199813]
- UBA52+UBE2L6 complex activates TRIM42 [SIGNOR; PMID 34199813]
- UBA52+UBE2M complex activates TRIM42 [SIGNOR; PMID 34199813]
- UBA52+UBE2N complex activates TRIM42 [SIGNOR; PMID 34199813]
- UBA52+UBE2NL complex activates TRIM42 [SIGNOR; PMID 34199813]
- UBA52+UBE2Q1 complex activates TRIM42 [SIGNOR; PMID 34199813]
- UBA52+UBE2Q2 complex activates TRIM42 [SIGNOR; PMID 34199813]
- UBA52+UBE2R2 complex activates TRIM42 [SIGNOR; PMID 34199813]
- UBA52+UBE2S complex activates TRIM42 [SIGNOR; PMID 34199813]
- UBA52+UBE2T complex activates TRIM42 [SIGNOR; PMID 34199813]
- UBA52+UBE2U complex activates TRIM42 [SIGNOR; PMID 34199813]
- UBA52+UBE2V1 complex activates TRIM42 [SIGNOR; PMID 34199813]
- UBA52+UBE2V2 complex activates TRIM42 [SIGNOR; PMID 34199813]
- UBA52+UBE2W complex activates TRIM42 [SIGNOR; PMID 34199813]
- UBA52+UBE2Z complex activates TRIM42 [SIGNOR; PMID 34199813]
- UBB+UBE2A complex activates TRIM42 [SIGNOR; PMID 34199813]
- UBB+UBE2B complex activates TRIM42 [SIGNOR; PMID 34199813]
- UBB+UBE2C complex activates TRIM42 [SIGNOR; PMID 34199813]
- UBB+UBE2D1 complex activates TRIM42 [SIGNOR; PMID 34199813]
- UBB+UBE2D2 complex activates TRIM42 [SIGNOR; PMID 34199813]
- UBB+UBE2D3 complex activates TRIM42 [SIGNOR; PMID 34199813]
- UBB+UBE2D4 complex activates TRIM42 [SIGNOR; PMID 34199813]
- UBB+UBE2E1 complex activates TRIM42 [SIGNOR; PMID 34199813]
- UBB+UBE2E2 complex activates TRIM42 [SIGNOR; PMID 34199813]
- UBB+UBE2E3 complex activates TRIM42 [SIGNOR; PMID 34199813]
- UBB+UBE2G1 complex activates TRIM42 [SIGNOR; PMID 34199813]
- UBB+UBE2G2 complex activates TRIM42 [SIGNOR; PMID 34199813]
- UBB+UBE2H complex activates TRIM42 [SIGNOR; PMID 34199813]
- UBB+UBE2I complex activates TRIM42 [SIGNOR; PMID 34199813]
- UBB+UBE2J1 complex activates TRIM42 [SIGNOR; PMID 34199813]
- UBB+UBE2J2 complex activates TRIM42 [SIGNOR; PMID 34199813]
- UBB+UBE2K complex activates TRIM42 [SIGNOR; PMID 34199813]
- UBB+UBE2L3 complex activates TRIM42 [SIGNOR; PMID 34199813]
- UBB+UBE2L5 complex activates TRIM42 [SIGNOR; PMID 34199813]
- UBB+UBE2L6 complex activates TRIM42 [SIGNOR; PMID 34199813]
- UBB+UBE2M complex activates TRIM42 [SIGNOR; PMID 34199813]
- UBB+UBE2N complex activates TRIM42 [SIGNOR; PMID 34199813]
- UBB+UBE2NL complex activates TRIM42 [SIGNOR; PMID 34199813]
- UBB+UBE2Q1 complex activates TRIM42 [SIGNOR; PMID 34199813]
- UBB+UBE2Q2 complex activates TRIM42 [SIGNOR; PMID 34199813]
- UBB+UBE2R2 complex activates TRIM42 [SIGNOR; PMID 34199813]
- UBB+UBE2S complex activates TRIM42 [SIGNOR; PMID 34199813]
- UBB+UBE2T complex activates TRIM42 [SIGNOR; PMID 34199813]
- UBB+UBE2U complex activates TRIM42 [SIGNOR; PMID 34199813]
- UBB+UBE2V1 complex activates TRIM42 [SIGNOR; PMID 34199813]
- UBB+UBE2V2 complex activates TRIM42 [SIGNOR; PMID 34199813]
- UBB+UBE2W complex activates TRIM42 [SIGNOR; PMID 34199813]
- UBB+UBE2Z complex activates TRIM42 [SIGNOR; PMID 34199813]
- UBC+UBE2A complex activates TRIM42 [SIGNOR; PMID 34199813]
- UBC+UBE2B complex activates TRIM42 [SIGNOR; PMID 34199813]
- UBC+UBE2C complex activates TRIM42 [SIGNOR; PMID 34199813]
- UBC+UBE2D1 complex activates TRIM42 [SIGNOR; PMID 34199813]
- UBC+UBE2D2 complex activates TRIM42 [SIGNOR; PMID 34199813]
- UBC+UBE2D3 complex activates TRIM42 [SIGNOR; PMID 34199813]
- UBC+UBE2D4 complex activates TRIM42 [SIGNOR; PMID 34199813]
- UBC+UBE2E1 complex activates TRIM42 [SIGNOR; PMID 34199813]
- UBC+UBE2E2 complex activates TRIM42 [SIGNOR; PMID 34199813]
- UBC+UBE2E3 complex activates TRIM42 [SIGNOR; PMID 34199813]
- UBC+UBE2G1 complex activates TRIM42 [SIGNOR; PMID 34199813]
- UBC+UBE2G2 complex activates TRIM42 [SIGNOR; PMID 34199813]
- UBC+UBE2H complex activates TRIM42 [SIGNOR; PMID 34199813]
- UBC+UBE2I complex activates TRIM42 [SIGNOR; PMID 34199813]
- UBC+UBE2J1 complex activates TRIM42 [SIGNOR; PMID 34199813]
- UBC+UBE2J2 complex activates TRIM42 [SIGNOR; PMID 34199813]
- UBC+UBE2K complex activates TRIM42 [SIGNOR; PMID 34199813]
- UBC+UBE2L3 complex activates TRIM42 [SIGNOR; PMID 34199813]
- UBC+UBE2L5 complex activates TRIM42 [SIGNOR; PMID 34199813]
- UBC+UBE2L6 complex activates TRIM42 [SIGNOR; PMID 34199813]
- UBC+UBE2M complex activates TRIM42 [SIGNOR; PMID 34199813]
- UBC+UBE2N complex activates TRIM42 [SIGNOR; PMID 34199813]
- UBC+UBE2NL complex activates TRIM42 [SIGNOR; PMID 34199813]
- UBC+UBE2Q1 complex activates TRIM42 [SIGNOR; PMID 34199813]
- UBC+UBE2Q2 complex activates TRIM42 [SIGNOR; PMID 34199813]
- UBC+UBE2R2 complex activates TRIM42 [SIGNOR; PMID 34199813]
- UBC+UBE2S complex activates TRIM42 [SIGNOR; PMID 34199813]
- UBC+UBE2T complex activates TRIM42 [SIGNOR; PMID 34199813]
- UBC+UBE2U complex activates TRIM42 [SIGNOR; PMID 34199813]
- UBC+UBE2V1 complex activates TRIM42 [SIGNOR; PMID 34199813]
- UBC+UBE2V2 complex activates TRIM42 [SIGNOR; PMID 34199813]
- UBC+UBE2W complex activates TRIM42 [SIGNOR; PMID 34199813]
- UBC+UBE2Z complex activates TRIM42 [SIGNOR; PMID 34199813]
- Binding partners, no direction known: CREB5 [HuRI, IntAct; PMID 32296183]; EMD [HINT, IntAct; PMID 25910212, 25416956]; HOXA1 [HuRI, IntAct; PMID 25416956, 32296183]; KCTD9 [HuRI, IntAct; PMID 25416956, 32296183]; KLHL38 [HuRI, IntAct; PMID 25416956, 32296183]; STK16 [HuRI, IntAct; PMID 25416956, 32296183]

Intercellular roles and location: intracellular